Organism: Yersinia pestis bv. Antiqua (strain Antiqua)

Sub-pathway: succinate from succinyl-CoA (ligase route)
Step 1 of 1: Succinate--CoA ligase [ADP-forming] subunit beta, gene sucC (YPA_0593), UniProt Q1CAG1, EC 6.2.1.5
  succinyl-CoA + ADP + phosphate => succinate + ATP + CoA [RHEA:17661]
  succinyl-CoA + GDP + phosphate => GTP + succinate + CoA [RHEA:22120]
  Cofactors: Mg(2+)
  Evidence for the pathway: by sequence model

Pathway: tricarboxylic acid cycle (carbohydrate metabolism) in Yersinia pestis bv. Antiqua (strain Antiqua).
